Acyl-CoA (cpd11611) in ModelSEED biochemistry

formula C22H31N7O17P3RS, charge -4, mass 792.0; SMILES *C(=O)SCCNC(=O)CCNC(=O)[C@H](O)C(C)(C)COP(=O)([O-])OP(=O)([O-])OC[C@H]1O[C@@H](n2cnc3c(N)ncnc32)[C@H](O)[C@@H]1OP(=O)([O-])[O-]

Synonyms: Acyl coenzyme A; Medium-Chain-Acyl-CoAs; Short-Chain-Acyl-CoAs

KEGG C00040; MetaCyc Medium-Chain-Acyl-CoAs, Short-Chain-Acyl-CoAs; BiGG acoa

Formed in:
- ATP + CoA + Acid <=> PPi + AMP + Acyl-CoA (rxn05829, EC 6.2.1.2)
- ATP + CoA + Long-chain carboxylate <=> PPi + AMP + Acyl-CoA (rxn05830, EC 6.2.1.3)
- CoA + GTP + Acid <=> Phosphate + GDP + Acyl-CoA (rxn05834, EC 6.2.1.10)
- CoA + 2 H+ + 1,2-diacyl-sn-glycerol 3-phosphate <=> 1-Acyl-sn-glycerol 3-phosphate + Acyl-CoA (rxn06140, EC 2.3.1.51)
- CoA + Triglyceride <=> 1,2-Diacyl-sn-glycerol + Acyl-CoA (rxn06145, EC 2.3.1.20)
- CoA + Phosphatidylethanolamine <=> Acyl-CoA + L-2-Lysophosphatidylethanolamine (rxn06706, EC 2.3.1.23)
- Acyl-CoA [outside] <=> Acyl-CoA [inside] (rxn12632)
- 0.15423 Palmitoyl-CoA + 0.008277 Lauroyl-CoA + 0.019114 Myristoyl-CoA + 0.00829 Decanoyl-CoA + 0.60495 hexadecanoyl-9-ene-CoA + 0.1619 octadecanoyl-9-ene-CoA + 0.037531 octadecanoyl-CoA + 0.005707 tetradecanoyl-9-ene-CoA <=> Acyl-CoA (rxn13049)
- CoA + Triglyceride <=> Acyl-CoA + 12dgr_BS (rxn30105)
- ATP + CoA + Carboxylic acid <=> PPi + AMP + H+ + Acyl-CoA (rxn39264)
- CoA + GTP + Carboxylic acid <=> Phosphate + GDP + H+ + Acyl-CoA (rxn39266)
- CoA + Triglyceride <=> Acyl-CoA + 1,2-Diacyl-sn-glycerol (rxn39332)
- CoA + 2 Oxidizedferredoxin + 2-Oxo acid <=> CO2 + H+ + Acyl-CoA + 2 Reducedferredoxin (rxn40295, EC 1.2.7.11)
- ATP + CoA + Medium-chain-fatty-acids <=> PPi + AMP + Acyl-CoA (rxn58834)
Consumed in:
- H2O + Acyl-CoA <=> CoA + Carboxylic acid (rxn05824, EC 3.1.2.18, 3.1.2.19)
- NAD + Acyl-CoA <=> NADH + H+ + trans-2-Enoyl-CoA (rxn05825, EC 1.3.1.44)
- NADP + Acyl-CoA <=> NADPH + H+ + Dehydroacyl-CoA (rxn05826, EC 1.3.1.8)
- NADP + Acyl-CoA <=> NADPH + H+ + cis-2,3-Dehydroacyl-CoA (rxn05827, EC 1.3.1.37)
- O2 + Acyl-CoA <=> H2O2 + trans-2-Enoyl-CoA (rxn05828, EC 1.3.3.6)
- Acetyl-CoA + Acyl-CoA <=> CoA + 3-Oxoacyl-CoA (rxn05831, EC 2.3.1.16)
- A + Acyl-CoA <=> AH2 + Dehydroacyl-CoA (rxn05832, EC 1.3.99.13, 1.3.99.3)
- Acetate + H+ + Acyl-CoA <=> Acetyl-CoA + Alkanate (rxn05833, EC 2.8.3.8)
- Glycine + Acyl-CoA <=> CoA + H+ + N-Acylglycine (rxn05835, EC 2.3.1.13)
- L-Glutamine + Acyl-CoA <=> CoA + H+ + N-Acyl-L-glutamine (rxn05860, EC 2.3.1.68)
- H+ + Glycerol-3-phosphate + Acyl-CoA <=> CoA + 1-Acyl-sn-glycerol 3-phosphate (rxn05901, EC 2.3.1.15)
- Glycerone-phosphate + Acyl-CoA <=> CoA + Acylglycerone phosphate (rxn05919, EC 2.3.1.42)
- Glycerol + 3 Acyl-CoA <=> 3 CoA + Triglyceride (rxn05926, EC 2.3.1.21)
- 2-Lysolecithin + Acyl-CoA <=> CoA + Lecithin (rxn05968, EC 2.3.1.23)
- 3-Lysolecithin + Acyl-CoA <=> CoA + Lecithin (rxn05969, EC 2.3.1.62)
- 2-Glyceride + Acyl-CoA <=> CoA + 1,2-Diacyl-sn-glycerol (rxn05989, EC 2.3.1.22)
- Cholesterol + Acyl-CoA <=> CoA + Cholesterol ester (rxn06002, EC 2.3.1.26)
- Sphingoid + Acyl-CoA <=> CoA + H+ + Ceramide (rxn06012, EC 2.3.1.24)
- Acyl-CoA + Long-chain alcohol <=> CoA + Long-chain ester (rxn06070, EC 2.3.1.75)
- Acyl-CoA + 2-Acyl-sn-glycerol 3-phosphate <=> CoA + 1,2-diacyl-sn-glycerol 3-phosphate (rxn06141, EC 2.3.1.52)
- Retinol + Acyl-CoA <=> CoA + Retinyl ester (rxn06160, EC 2.3.1.76)
- Sphingosyl-phosphocholine + Acyl-CoA <=> CoA + H+ + Sphingomyelin (rxn06178, EC 2.3.1.24)
- 1-Alkenylglycerophosphocholine + Acyl-CoA <=> CoA + Plasmenylcholine (rxn06313, EC 2.3.1.104, 2.3.1.25)
- 1-Alkyl-sn-glycero-3-phosphocholine + Acyl-CoA <=> CoA + 1-Radyl-2-acyl-sn-glycero-3-phosphocholine (rxn06379, EC 2.3.1.23, 2.3.1.63)
- Glyceride + Acyl-CoA <=> CoA + 1,2-Diacyl-sn-glycerol (rxn06474, EC 2.3.1.22)
- Acyl-CoA + 1-Alkyl-sn-glycero-3-phosphate <=> CoA + 2-Acyl-1-alkyl-sn-glycero-3-phosphate (rxn06664, EC 2.3.1.-)
- Acyl-CoA + 1-Alkyl-2-acetyl-sn-glycerol <=> CoA + 1-O-Alkyl-2-acetyl-3-acyl-sn-glycerol (rxn06666, EC 2.3.1.125)
- 1-Alkenylglycerophosphoethanolamine + Acyl-CoA <=> CoA + Plasmenylethanolamine (rxn06686, EC 2.3.1.121)
- NADPH [inside] + Methylmalonyl-CoA [inside] + Acyl-CoA [outside] <=> NADP [outside] + CoA [outside] + CO2 [inside] + Multi-methyl-branched acyl-CoA [outside] (rxn06877, EC 2.3.1.111)
- H2O + Isopenicillin N + Acyl-CoA <=> CoA + H+ + L-2-Aminoadipate + Penam (rxn07098, EC 2.3.1.164)
- Sphinganine + Acyl-CoA <=> CoA + H+ + Dihydroceramide (rxn07108, EC 2.3.1.24)
- Glycerol-3-phosphate + Acyl-CoA <=> CoA + 2-Acyl-sn-glycerol 3-phosphate (rxn07173, EC 2.3.1.198)
- NADP + Acyl-CoA <=> NADPH + H+ + trans-2-Enoyl-CoA (rxn07194, EC 1.3.1.38)
- Acyl-CoA + 1-(1-Alkenyl)-sn-glycero-3-phosphate <=> CoA + 2-Acyl-1-(1-alkenyl)-sn-glycero-3-phosphate (rxn07259, EC 2.3.1.-)
- Ergosterol + Acyl-CoA <=> CoA + ergosterol-ester (rxn12855)
- Acyl-CoA <=> CoA + acyl-acid (rxn13093)
- Tropine + Acyl-CoA <=> CoA + Tropine ester (rxn14268, EC 2.3.1.185)
- Pseudotropine + Acyl-CoA <=> CoA + O-Acylpseudotropine (rxn14300, EC 2.3.1.186)
- NADPH + 4 H+ + Methylmalonyl-CoA + Acyl-CoA <=> H2O + NADP + CoA + CO2 + Multi-methyl-branched acyl-CoA (rxn15528, EC 2.3.1.111)
- NADPH + 4 H+ + L-methylmalonyl-CoA + Acyl-CoA <=> H2O + NADP + CoA + CO2 + Multi-methyl-branched acyl-CoA (rxn15529, EC 2.3.1.111)
- Acyl-CoA + 1-Acylglycerophosphoinositol <=> CoA + Phosphatidylinositol (rxn15902, EC 2.3.1.-)
- Acyl-CoA + 1-Acyl-sn-glycero-3-phosphoserine <=> CoA + ps_BS (rxn15903, EC 2.3.1.-)
- Acyl-CoA + 1-Acyl-sn-glycero-3-phosphoglycerol <=> CoA + Phosphatidylglycerol (rxn15904, EC 2.3.1.-)
- Acyl-CoA + Monolysocardiolipin <=> CoA + Cardiolipin (rxn15905, EC 2.3.1.-)
- H+ + Malonyl-CoA + Acyl-CoA <=> CoA + CO2 + 3-Oxoacyl-CoA (rxn16256, EC 2.3.1.-)
- Glycerol-3-phosphate + Acyl-CoA <=> CoA + Acyl-sn-glycerol 3-phosphate (rxn30134)
- Acyl-CoA + Acyl-sn-glycerol 3-phosphate <=> CoA + 12dag3p_BS (rxn30196)
- Acyl-CoA + Electron-transferring flavoprotein <=> Dehydroacyl-CoA + Reduced electron-transferring flavoprotein (rxn39265, EC 1.3.8.8)
- Glyceride + Acyl-CoA <=> CoA + 1,2-Diacyl-sn-glycerol (rxn39418)
- 2 NADPH + 3 H+ + Methylmalonyl-CoA + Acyl-CoA <=> H2O + 2 NADP + CoA + CO2 + Multi-methyl-branched acyl-CoA (rxn39490)
- 22 NADPH + 32 H+ + 5 Malonyl-CoA + Acyl-CoA <=> 11 H2O + 22 NADP + 10 CoA + 10 CO2 + CPD-18696 (rxn41366, EC 2.3.1.cw)
- H2O + Acyl-CoA <=> CoA + H+ + Medium-chain-fatty-acids (rxn59832)
- Ethanol + Acyl-CoA <=> CoA + a medium-chain acyl ethyl ester (rxn60427)